# HexR regulon

Organism: Vibrio cholerae O1 biovar eltor str. N16961
Source: RegPrecise 3
Regulator type: Transcription factor
Regulation mode: repressor (activator)
Size: 19 genes in 15 operons
Method: comparative genomics reconstruction; positions are relative to the first gene's start codon

Regulated operons:
Operon gpmM
  Site: TGTAGTAAAATTACG at -60 (score 5.2)
  gpmM (VC0336): 2,3-bisphosphoglycerate-independent phosphoglycerate mutase (EC 5.4.2.1)
Operon ppc
  Sites: TGTAAGAAATTTTCA at -172 (score 4.1); TGTAATTTTTTTTCA at -28 (score 4.7)
  ppc (VC2646): Phosphoenolpyruvate carboxylase (EC 4.1.1.31)
Operon aceB
  Site: TGTAATTAAATTACG at -256 (score 5.5)
  aceB (VC0734): Malate synthase (EC 2.3.3.9)
Operon ygaW
  Site: TGTAATAAAATTACC at -246 (score 5.3)
  ygaW (VC1828): Putative inner membrane protein
Operon pepD
  Sites: AGAAATTAAATTACA at -211 (score 4.6); AGTAATTTAATTACA at -136 (score 5.1)
  pepD (VC2279): Aminoacyl-histidine dipeptidase (Peptidase D) (EC 3.4.13.3)
Operon gltB-gltD
  Site: TGTAATTTAATTACA at -487 (score 5.7)
  gltB (VC2373): Glutamate synthase [NADPH] large chain (EC 1.4.1.13)
  gltD (VC2374): Glutamate synthase [NADPH] small chain (EC 1.4.1.13)
Operon hexR
  Site: AGAAATAAAATTTCA at -282 (score 4.1)
  hexR (VC1148): Central carbohydrate metabolism transcription regulator HexR, RpiR family
Operon gapA
  Site: TGTAATTTTACTACC at -55 (score 5.1)
  gapA (VC2000): NAD-dependent glyceraldehyde-3-phosphate dehydrogenase (EC 1.2.1.12)
Operon mtlA-mtlD-mtlR
  Site: TGTAGCTTAATTACA at -422 (score 5)
  mtlA (VCA1045): PTS system, mannitol-specific IIC component (EC 2.7.1.69) / PTS system, mannitol-specific IIB component (EC 2.7.1.69) / PTS system, mannitol-specific IIA component (EC 2.7.1.69)
  mtlD (VCA1046): Mannitol-1-phosphate 5-dehydrogenase (EC 1.1.1.17)
  mtlR (VCA1047): Mannitol operon repressor
Operon pntA-pntB
  Site: CGTAATTGAATTACA at -85 (score 5.1)
  pntA (VCA0563): NAD(P) transhydrogenase alpha subunit (EC 1.6.1.2)
  pntB (VCA0564): NAD(P) transhydrogenase subunit beta (EC 1.6.1.2)
Operon pgi
  Site: TGAAAATTAATTACA at -138 (score 4.9)
  pgi (VC0374): Glucose-6-phosphate isomerase (EC 5.3.1.9)
Operon pflA
  Site: TGTAATAAAATAACG at -42 (score 4.7)
  pflA (VC1869): Pyruvate formate-lyase activating enzyme (EC 1.97.1.4)
Operon glgX
  Site: TGAAATAAAATTACA at -99 (score 5.1)
  glgX (VCA1029): Glycogen debranching enzyme (EC 3.2.1.-)
Operon ptsG
  Sites: TGTAATTTTGTTACT at -249 (score 4.5); TGAAACTTAATTTCG at -98 (score 4.1)
  ptsG (VC2013): PTS system, glucose-specific IIB component (EC 2.7.1.69) / PTS system, glucose-specific IIC component (EC 2.7.1.69)
Operon grcA
  Site: TGTAGTAAAATTACA at -247 (score 5.4)
  grcA (VC2361): Autonomous glycyl radical cofactor

Biological process: Central carbohydrate metabolism
Effector: 2-keto-3-deoxy-6-phosphogluconate
Regulator family: RpiR
Regulator locus tag: VC1148
Regulog: HexR - Vibrionales
